Targeting the TGFB signalling pathway in disease
Targeting the TGFβ signalling pathway in disease. Rosemary J. Akhurst, et al. Nat Rev Drug Discov. ;11(10):790-811. PMC3520610, Figure 1

The transforming growth factor-β (TGFβ) ligands are synthesized as a large latent TGFβ complex consisting of mature dimeric TGFβ associated with its latency-associated peptide (LAP) and a latent TGFβ-binding protein (LTBP) (not shown). Upon activation, TGFβ dimers induce heteromeric complex formation between specific type II and type I receptors (such as TGFβ receptortype II (TpRII) andTpRI, respectively). Type II receptors then transphosphorylate the type I receptors, which propagate the signal into the cell by phosphorylating TGFβ receptor-specific SMADs (R-SMADs: SMAD2 and SMAD3). They form heteromeric complexes with the common mediator SMAD (co-SMAD: SMAD4) and translocate to the nucleus. Once in the nucleus, the R-SMAD-co-SMAD complex preferentially associates with the genomic SMAD-binding element (SBE) in a sequence-specific manner. However, high-affinity binding of the R-SMAD-co-SMAD complex with the SBE generally occurs in concert with other DNA-binding transcription factors that bind to distinct sequences adjacent to the SBE. The nuclear proteins SKI and SNO (also known as SKIL) antagonize the transcriptional regulation by SMADs. An inhibitory SMAD (I-SMAD), SMAD7, inhibits the TGFβ pathway through multiple mechanisms, including by mediating the degradation of the type I receptor, inhibiting phosphorylation of R-SMADs by the type I receptor kinase or inhibiting the formation of the R-SMAD–co-SMAD complex. In addition to regulating transcription, R-SMADs can modulate microRNA (miRNA) biogenesis by facilitating the processing of primary miRNA into precursor miRNA in the nucleus. The co-SMAD is not required for the regulation of miRNA biosynthesis by R-SMADs. ‘mG’ and ‘AAAAA’ represent 5′ capping and 3′ polyadenylation of mRNAs, respectively.

Text mining of the figure suggests these Homo sapiens genes: SMAD3, SMAD7, SMAD2, SMAD4, SKI, DROSHA
